Cd226 (CD226 antigen)
Mus musculus, PhosphoSitePlus regulatory sites

Protein type: Cell adhesion; Immunoglobulin superfamily; Membrane protein, integral
UniProt: Q8K4F0

Modified sites with a known effect (1):
- Y319 phosphorylation: DDEKEDIyVNYPTFS | function: receptor internalization, induced; protein degradation; molecular association, regulation; ubiquitination | process: carcinogenesis, induced; cytoskeletal reorganization | protein binding: GRB2 (induced); Cbl-b (induced); PIK3R1 (induced); VAV1 (induced) | PMID 26552706; 33053330
